Pathway figure: Hypothesis of the mechanism by which cellular endogenous RNA edited by ADAR1 silences cytosolic RNA sensing signaling pathway
Paper: RNA Editing, ADAR1, and the Innate Immune Response. Qingde Wang, et al. Genes (Basel). 2017 Jan;8(1):41. PMC5295035, F2
Text mining of the figure suggests these Homo sapiens genes: ADAR, IFIH1, RIGI, TBK1, IKBKE, IRF3, IFNA1

Caption: Hypothesis of the mechanism by which cellular endogenous RNA edited by ADAR1 silences cytosolic RNA sensing signaling pathway. In the condition of ADAR1 deficiency, endogenous dsRNA stimulates cytosolic RNA receptors to elicit innate immune response. RNA editing by ADAR1 changes the dsRNA structures by introducing mismatched I-U base pairs into the RNA transcript, which replace A-U pairs in perfect dsRNA. If editing is sufficient to nullify all immune active RNAs, the corresponding receptors remain unstimulated, as shown in box 1. If RNA editing efficiency is low, the edited dsRNA will need to be high capacity to inhibit the stimulation from the unedited immune active RNAs, as shown in box 2.
